Possible Homo sapiens genes, matched automatically to the figure's text: CISH, STAT3, CXCL8, SOCS3

Caption: Schematic of PDGF-mediated corneal wound healing. PDGF secreted at the site of the corneal wound induces its receptors on the corneal fibroblast that induces JAK2 followed by STAT3 phosphorylation and nuclear translocation. STAT3 induces the transcription of genes involved in cell growth, migration, and IL8 chemokine secretion resulting in the initiation of corneal wound healing. SOCS3 serves as an endogenous regulator of JAK2-STAT3 inhibition as seen with the chemical inhibitor, AG-490, in vitro.
Paper: PDGF-driven proliferation, migration, and IL8 chemokine secretion in human corneal fibroblasts involve JAK2-STAT3 signaling pathway. Neeraj Vij, et al. Mol Vis. 2008;14:1020-1027. PMC2408775, F6
Pathway figure: Schematic of PDGF-mediated corneal wound healing
